A KEGG ortholog group

[Functional classification]
* KEGG Orthology (KO) > Not Included in Pathway or Brite > Unclassified: metabolism > Enzymes with EC numbers
* Enzymes > 2. Transferases > 2.4  Glycosyltransferases > 2.4.1  Hexosyltransferases > 2.4.1.333  this ortholog

This ortholog is 1,2-beta-oligoglucan phosphorylase.
KEGG ortholog K21298
EC: 2.4.1.333

[Cross-references]
* COG: COG3459
* CAZy: GH94

[References]
* Nakajima M et al. 1,2-beta-Oligoglucan phosphorylase from Listeria innocua. PLoS One 9:e92353 (2014) PMID:24647662
